Organism: Prochlorococcus marinus (strain MIT 9515)

Sub-pathway: L-glutamate 5-semialdehyde from L-glutamate
Step 2 of 2: Gamma-glutamyl phosphate reductase, gene proA (P9515_06551), UniProt A2BVQ3, EC 1.2.1.41
  L-glutamate 5-semialdehyde + phosphate + NADP(+) = L-glutamyl 5-phosphate + NADPH + H(+) [RHEA:19541]
  Location: Cytoplasm
  Evidence for the pathway: by sequence model

Pathway: L-proline biosynthesis (amino-acid biosynthesis) in Prochlorococcus marinus (strain MIT 9515).
